OR10V1 (olfactory receptor, family 10, subfamily V, member 1)
Signalling relations curated in SPIKE. Organism: Homo sapiens.

- Member of: Olfactory receptors-F10 (family)